A lipid-related gene of Macaca mulatta (LIPID MAPS Proteome Database).

Name of this entry: LBP, lipopolysaccharide binding protein (Macaca mulatta).